Thromboxane Mobilizes Insect Blood Cells to Infection Foci
Thromboxane Mobilizes Insect Blood Cells to Infection Foci. Miltan Chandra Roy, et al. Front Immunol. 2021;12:791319. PMC8720849, F9

Intracellular immune signaling in S. exigua hemocytes following fungal infection. Fungal hyphae or conidia are recognized by pattern recognition receptor (‘PRR’), which activates the Toll pathway to increase PLA2 activity. The activated PLA2 releases linoleic acid (‘LA’), which is desaturated and elongated into arachidonic acid (‘AA’). AA is then oxygenated by two peroxinectins (‘POX F/H’) into PGH2, which is isomerized into TXA2/TXB2 by TXA2 synthase (‘TXAS’). TXA2/TXB2 is transferred out of the cell to bind with its GPCR (‘PGE2R’) and activate phospholipase C (‘PLC’). PLC increases intracellular inositol triphosphate (‘IP3’) concentrations which binds to its receptor (‘IP3R’) on endoplasmic reticulum, thereby releasing Ca2+ into the cytoplasm Ca2+ triggers calcium-induced calcium release (‘CICR’) from a ryanodine receptor (‘RyR’). The free Ca2+ is a secondary signal to activate small G proteins for actin polymerization to facilitate hemocyte behavior.
